# Ethotoin Drug Metabolism Action Pathway (PW144865)

Organism: Homo sapiens
Category: Drug Action

## Compounds and other labels in the diagram
Ethotoin